γ-Resorcylate Degradation

ModelSEED biochemistry holds 7 reactions in this class.

Broader classes: Aromatic Compound Degradation; Degradation/Utilization/Assimilation

Pathways whose reactions all fall in this class (1):
- γ-resorcylate degradation II (6 reactions)
Reactions placed directly in the class:
unnamed reaction (rxn42158): O2 + FADH2 + Resorcin => H2O + FAD + Hydroxyquinol. EC 1.14.14.27